Organism: Deinococcus deserti (strain DSM 17065 / CIP 109153 / LMG 22923 / VCD115)

Member: Acyl carrier protein, gene acpP (Deide_05740), UniProt C1D0N8
  Location: Cytoplasm
  Function: Carrier of the growing fatty acid chain in fatty acid biosynthesis.
  Evidence for the pathway: by sequence model
Member: Beta-ketoacyl-[acyl-carrier-protein] synthase III, gene fabH (Deide_05700), UniProt C1D0N4, EC 2.3.1.180
  malonyl-[ACP] + acetyl-CoA + H(+) = 3-oxobutanoyl-[ACP] + CO2 + CoA [RHEA:12080]
  Location: Cytoplasm
  Function: Catalyzes the condensation reaction of fatty acid synthesis by the addition to an acyl acceptor of two carbons from malonyl-ACP. Catalyzes the first condensation reaction which initiates fatty acid synthesis and may therefore play a role in governing the total rate of fatty acid production. Possesses both acetoacetyl-ACP synthase and acetyl transacylase activities. Its substrate specificity determines the biosynthesis of branched-chain and/or straight-chain of fatty acids.
  Evidence for the pathway: by sequence model

Pathway: fatty acid biosynthesis (lipid metabolism) in Deinococcus deserti (strain DSM 17065 / CIP 109153 / LMG 22923 / VCD115).
